Hierarchy: Exosome (part 2 of 2)
KEGG BRITE hierarchy ko04147

Exosomal proteins:
  K13907 CSTA_B; cystatin-A/B
  K13899 CST3; cystatin-C
  K12386 CTNS; cystinosin
  K14616 CUBN; cubilin
  K10609 CUL4; cullin 4
  K04006 DAF, CD55; decay accelerating factor
  K07601 DSC2; desmocollin 2
  K10381 DSP; desmoplakin
  K18261 DYSF; dysferlin
  K18262 EFEMP1, FBLN3; EGF-containing fibulin-like extracellular matrix protein 1
  K19866 EFEMP2; EGF-containing fibulin-like extracellular matrix protein 2
  K03903 FGA; fibrinogen alpha chain
  K03905 FGG; fibrinogen gamma chain
  K13625 FTL; ferritin light chain
  K12383 GM2A; ganglioside GM2 activator
  K18263 ADGRV1, GPR98, USH2C; adhesion G-protein coupled receptor V1
  K06255 HSPG2; basement membrane-specific heparan sulfate proteoglycan core protein
  K05481 IL1RN, IL1F3; interleukin 1 receptor antagonist
  K10154 IRF6; interferon regulatory factor 6
  K18264 ITM2B; integral membrane protein 2B
  K18265 ITM2C, BRI3; integral membrane protein 2C
  K10056 JUP, PG; junction plakoglobin
  K10361 MYO15; myosin XV
  K10358 MYO6; myosin VI
  K18266 NDRG1; protein NDRG1
  K27693 NDRG2; protein NDRG2
  K27694 NDRG3; protein NDRG3
    K18267 NEB; nebulin
  K18268 NPHS2; podocin
  K05687 PARK7; protein DJ-1 [EC:3.5.1.124]
  K18269 PDCD10, CCM3; programmed cell death protein 10
  K01315 PLG; plasminogen [EC:3.4.21.7]
  K05634 PRNP, PrP, CD230; prion protein
  K12382 PSAP, SGP1; saposin
  K18270 RAB3GAP1; Rab3 GTPase-activating protein catalytic subunit
  K18271 RBP4; retinol-binding protein 4
  K06754 ROBO2; roundabout, axon guidance receptor 2
  K18272 RP2; protein XRP2
  K04961 RYR1; ryanodine receptor 1
  K03982 SERPINE1, PAI1; plasminogen activator inhibitor 1
  K04001 SERPING1, C1INH; C1 inhibitor
  K06644 SFN; stratifin
  K14210 SLC3A1, RBAT; solute carrier family 3 (neutral and basic amino acid transporter), member 1
  K06573 SLC4A1, AE1, CD233; solute carrier family 4 (anion exchanger), member 1
  K13857 SLC4A5, NBC4; solute carrier family 4 (sodium bicarbonate cotransporter), member 5
  K14158 SLC5A1, SGLT1; solute carrier family 5 (sodium/glucose cotransporter), member 1
  K14382 SLC5A2, SGLT2; solute carrier family 5 (sodium/glucose cotransporter), member 2
  K05334 SLC6A19; solute carrier family 6 (neurotransmitter transporter) member 19
  K14425 SLC12A1, NKCC2; solute carrier family 12 (sodium/potassium/chloride transporter), member 1
  K14426 SLC12A3, TSC; solute carrier family 12 (sodium/chloride transporter), member 3
  K08208 SLC22A12, URAT1; MFS transporter, OCT family, solute carrier family 22 (organic anion/cation transporter), member 12
  K15102 SLC25A3, PHC, PIC; solute carrier family 25 (mitochondrial phosphate transporter), member 3
  K14702 SLC26A4, PDS; solute carrier family 26 (sodium-independent chloride/iodide transporter), member 4
  K14381 SQSTM1; sequestosome 1
  K08508 SNAP23; synaptosomal-associated protein 23
  K08486 STX1B_2_3; syntaxin 1B/2/3
  K15292 STXBP1, MUNC18-1; syntaxin-binding protein 1
  K15300 STXBP2, MUNC18-2; syntaxin-binding protein 2
  K15302 STXBP4, SYNIP; syntaxin-binding protein 4
  K18273 TECTA; alpha-tectorin
  K14736 TF; transferrin
  K18274 UMOD; uromodulin
  K08515 VAMP7; vesicle-associated membrane protein 7
  K05700 VCL; vinculin
  K06251 VTN; vitronectin
  K03900 VWF; von Willebrand factor
  K17336 PLS3; plastin-3
  K17347 UPK1, UPI; uroplakin-1
  K19520 UPK3A, UPIIIA; uroplakin-3a
  K20011 PRDX3; peroxiredoxin 3 [EC:1.11.1.24 1.11.1.25]
Exosomal proteins of breast cancer cells
  K06535 BSG, CD147; basigin
  K17289 CRABP2; cellular retinoic acid-binding protein 2
  K05083 ERBB2, HER2, CD340; receptor tyrosine-protein kinase erbB-2 [EC:2.7.10.1]
  K17290 HTATIP2; oxidoreductase [EC:1.1.1.-]
  K01897 ACSL, fadD; long-chain-fatty-acid---CoA ligase [EC:6.2.1.3]
  K00545 COMT, TOMT; catechol O-methyltransferase [EC:2.1.1.6]
  K00382 DLD, lpd, pdhD; dihydrolipoyl dehydrogenase [EC:1.8.1.4]
  K03522 fixB, etfA; electron transfer flavoprotein alpha subunit
  K00261 GLUD1_2, gdhA; glutamate dehydrogenase (NAD(P)+) [EC:1.4.1.3]
  K00036 G6PD, zwf; glucose-6-phosphate 1-dehydrogenase [EC:1.1.1.49 1.1.1.363]
  K00088 IMPDH, guaB; IMP dehydrogenase [EC:1.1.1.205]
  K08683 HSD17B10; 3-hydroxyacyl-CoA dehydrogenase / 3-hydroxy-2-methylbutyryl-CoA dehydrogenase [EC:1.1.1.35 1.1.1.178]
  K06730 IGSF8, CD316; immunoglobulin superfamily, member 8
  K06568 MUC1, CD227; mucin-1
  K17291 MARVELD2; MARVEL domain-containing protein 2
  K17080 PHB1; prohibitin 1
  K09580 PDIA1, P4HB; protein disulfide-isomerase A1 [EC:5.3.4.1]
  K08056 PDIA3, GRP58; protein disulfide-isomerase A3 [EC:5.3.4.1]
  K06729 PTGFRN, CD315; prostaglandin F2 receptor negative regulator
  K04455 HSPB1; heat shock protein beta-1
  K04043 dnaK, HSPA9; molecular chaperone DnaK
  K04077 groEL, HSPD1, HSP60, CPN60, ths; chaperonin GroEL [EC:5.6.1.7]
  K07828 NRAS; GTPase NRas
  K02358 tuf, TUFM; elongation factor Tu
Exosomal proteins of ovarian cancer cells
  K17097 ANXA10; annexin A10
  K06087 CLDN; claudin
Exosomal proteins of colorectal cancer cells
  K06256 CD44; CD44 antigen
  K04008 CD59; CD59 antigen
  K06509 KAI1, CD82, TSPAN27; CD82 antigen
  K04659 THBS2S; thrombospondin 2/3/4/5
  K06499 CEACAM, CD66; carcinoembryonic antigen-related cell adhesion molecule
  K06087 CLDN; claudin
  K11824 AP2A; AP-2 complex subunit alpha
  K19831 IFITM1, CD225; interferon induced transmembrane protein 1
  K06566 IFITM; interferon induced transmembrane protein
  K06481 ITGA2, CD49b; integrin alpha 2
  K06525 ITGB4, CD104; integrin beta 4
  K12313 ACTA2; actin, aortic smooth muscle
  K12314 ACTC1; actin, alpha cardiac muscle
  K12315 ACTG2; actin, gamma-enteric smooth muscle
  K05699 ACTN1_4; actinin alpha 1/4
  K21073 ACTN2_3; actinin alpha 2/3
  K07374 TUBA; tubulin alpha
  K07375 TUBB; tubulin beta
  K07604 KRT1; type I keratin, acidic
  K07605 KRT2; type II keratin, basic
  K09490 HSPA5, BIP; endoplasmic reticulum chaperone BiP [EC:5.6.1.10]
  K04077 groEL, HSPD1, HSP60, CPN60, ths; chaperonin GroEL [EC:5.6.1.7]
  K09493 CCT1, TCP1; T-complex protein 1 subunit alpha
  K09494 CCT2; T-complex protein 1 subunit beta
  K09495 CCT3, TRIC5; T-complex protein 1 subunit gamma
  K09496 CCT4; T-complex protein 1 subunit delta
  K09497 CCT5; T-complex protein 1 subunit epsilon
  K09498 CCT6; T-complex protein 1 subunit zeta
  K09499 CCT7; T-complex protein 1 subunit eta
  K00665 FASN; fatty acid synthase, animal type [EC:2.3.1.85]
  K01810 GPI, pgi; glucose-6-phosphate isomerase [EC:5.3.1.9]
  K01278 DPP4, CD26; dipeptidyl-peptidase 4 [EC:3.4.14.5]
  K05463 EFNB; ephrin-B
  K04361 EGFR, ERBB1; epidermal growth factor receptor [EC:2.7.10.1]
  K06790 GPA33; cell surface A33 antigen
  K17080 PHB1; prohibitin 1
  K17081 PHB2; prohibitin 2
  K12751 MYL6; myosin light chain 6
  K17292 TBCA; tubulin-specific chaperone A
  K04389 TNFSF6, FASL, CD178; tumor necrosis factor ligand superfamily member 6
  K04721 TNFSF10, TRAIL, CD253; tumor necrosis factor ligand superfamily member 10
  K17348 TSPAN1; tetraspanin-1
  K17293 TSPAN3; tetraspanin-3
  K17294 TSPAN4; tetraspanin-4
  K17295 TSPAN6; tetraspanin-6
  K17349 TSPAN8; tetraspanin-8
  K17296 TSPAN14; tetraspanin-14
  K17297 TSPAN15; tetraspanin-15
  K00036 G6PD, zwf; glucose-6-phosphate 1-dehydrogenase [EC:1.1.1.49 1.1.1.363]
  K01203 SI; sucrase-isomaltase [EC:3.2.1.48 3.2.1.10]
  K09580 PDIA1, P4HB; protein disulfide-isomerase A1 [EC:5.3.4.1]
  K08056 PDIA3, GRP58; protein disulfide-isomerase A3 [EC:5.3.4.1]
  K17298 MUC13; mucin-13
  K06532 PROM1, CD133; prominin 1
  K15602 PROM2; prominin 2
  K06737 EPCAM, TACSTD1, CD326; epithelial cell adhesion molecule
  K04007 CD46, MCP; membrane cofactor protein
  K10802 HMGB1; high mobility group protein B1
  K11295 HMGB2; high mobility group protein B2
  K11296 HMGB3; high mobility group protein B3
  K04043 dnaK, HSPA9; molecular chaperone DnaK
  K05402 TOLLIP; toll-interacting protein
  K03984 SERPINA1, AAT; alpha-1-antitrypsin
  K03910 A2M; alpha-2-macroglobulin
  K17299 POTE; POTE ankyrin domain family protein
  K02183 CALM; calmodulin
  K17300 LGALS3BP; galectin-3-binding protein
  K06522 IGSF2_3, CD101; immunoglobulin superfamily, member 2/3
  K06730 IGSF8, CD316; immunoglobulin superfamily, member 8
  K06729 PTGFRN, CD315; prostaglandin F2 receptor negative regulator
  K01803 TPI, tpiA; triosephosphate isomerase (TIM) [EC:5.3.1.1]
  K12184 VPS28; ESCRT-I complex subunit VPS28
  K12185 VPS37; ESCRT-I complex subunit VPS37
  K12189 VPS25, EAP20; ESCRT-II complex subunit VPS25
  K12190 VPS36, EAP45; ESCRT-II complex subunit VPS36
  K12197 CHMP1, VPS46, DID2; charged multivesicular body protein 1
  K12191 CHMP2A; charged multivesicular body protein 2A
  K12194 CHMP4A_B, SNF7, VPS32A_B; charged multivesicular body protein 4A/B
  K24782 CHMP4C, SNF7, VPS32C; charged multivesicular body protein 4C
  K08770 UBB_C; ubiquitin B/C
  K03178 UBE1, UBA1; ubiquitin-activating enzyme E1 [EC:6.2.1.45]
  K14736 TF; transferrin
  K06503 TFRC, CD71; transferrin receptor
  K06644 SFN; stratifin
  K02977 RP-S27Ae, RPS27A, UBA80; ubiquitin-small subunit ribosomal protein S27Ae
  K03247 EIF3H; translation initiation factor 3 subunit H
  K02358 tuf, TUFM; elongation factor Tu
  K17093 ANXA4; annexin A4
  K17095 ANXA7_11; annexin A7/11
  K07938 ARF3; ADP-ribosylation factor 3
  K07939 ARF4; ADP-ribosylation factor 4
  K07940 ARF5; ADP-ribosylation factor 5
  K07941 ARF6; ADP-ribosylation factor 6
  K01539 ATP1A; sodium/potassium-transporting ATPase subunit alpha [EC:7.2.2.13]
  K17301 COPB1, SEC26; coatomer subunit beta
  K17302 COPB2, SEC27; coatomer subunit beta'
  K05024 CLIC4; chloride intracellular channel protein 4
  K04513 RHOA; Ras homolog gene family, member A
  K07857 RHOC; Ras homolog gene family, member C
  K07863 RHOG; Ras homolog gene family, member G
  K12462 ARHGDI, RHOGDI; Rho GDP-dissociation inhibitor
  K02833 HRAS; GTPase HRas
  K07828 NRAS; GTPase NRas
  K07836 RAP1B; Ras-related protein Rap-1B
  K07838 RAP2B; Ras-related protein Rap-2B
  K07830 RRAS2, TC21; Ras-related protein R-Ras2
  K07874 RAB1A; Ras-related protein Rab-1A
  K07875 RAB1B; Ras-related protein Rab-1B
  K07877 RAB2A; Ras-related protein Rab-2A
  K07880 RAB4B; Ras-related protein Rab-4B
  K07887 RAB5A; Ras-related protein Rab-5A
  K07888 RAB5B; Ras-related protein Rab-5B
  K07889 RAB5C; Ras-related protein Rab-5C
  K07893 RAB6; Ras-related protein Rab-6 [EC:3.6.5.2]
  K07897 RAB7A, YPT7; Ras-related protein Rab-7A [EC:3.6.5.2]
  K07901 RAB8A, MEL; Ras-related protein Rab-8A
  K07902 RAB8B; Ras-related protein Rab-8B
  K07903 RAB10; Ras-related protein Rab-10
  K07904 RAB11A; Ras-related protein Rab-11A
  K07905 RAB11B; Ras-related protein Rab-11B
  K06109 RAB13; Ras-related protein Rab-13
  K07881 RAB14; Ras-related protein Rab-14
  K07908 RAB15; Ras-related protein Rab-15
  K07920 RAB33B; Ras-related protein Rab-33B
  K07876 RAB35, RAB1C; Ras-related protein Rab-35
  K07930 RAB43; Ras-related protein Rab-43
  K04392 RAC1; Ras-related C3 botulinum toxin substrate 1
  K14753 RACK1; guanine nucleotide-binding protein subunit beta-2-like 1 protein
  K16848 IQGAP1; Ras GTPase-activating-like protein IQGAP1
  K05767 IQGAP2_3; Ras GTPase-activating-like protein IQGAP2/3
  K04632 GNAS; guanine nucleotide-binding protein G(s) subunit alpha
  K04536 GNB1; guanine nucleotide-binding protein G(I)/G(S)/G(T) subunit beta-1
  K07825 GNB3; guanine nucleotide-binding protein G(I)/G(S)/G(T) subunit beta-3
  K04538 GNB4; guanine nucleotide-binding protein subunit beta-4
  K04347 GNG12; guanine nucleotide-binding protein G(I)/G(S)/G(O) subunit gamma-12
  K04639 GNA13; guanine nucleotide-binding protein subunit alpha-13
  K08508 SNAP23; synaptosomal-associated protein 23
  K04006 DAF, CD55; decay accelerating factor
  K13158 HNRNPA2B1; heterogeneous nuclear ribonucleoprotein A2/B1
Exosomal proteins of pancreatic cancer cells
  K04361 EGFR, ERBB1; epidermal growth factor receptor [EC:2.7.10.1]
Exosomal proteins of bladder cancer cells
  K06256 CD44; CD44 antigen
  K06481 ITGA2, CD49b; integrin alpha 2
  K06525 ITGB4, CD104; integrin beta 4
  K06730 IGSF8, CD316; immunoglobulin superfamily, member 8
  K12314 ACTC1; actin, alpha cardiac muscle
  K16575 ACTR1, ARP1; centractin
  K17260 ACTR2, ARP2; actin-related protein 2
  K18584 ACTR3, ARP3; actin-related protein 3
  K11340 ACTL6A, INO80K; actin-like protein 6A
  K05699 ACTN1_4; actinin alpha 1/4
  K21073 ACTN2_3; actinin alpha 2/3
  K06499 CEACAM, CD66; carcinoembryonic antigen-related cell adhesion molecule
  K10352 MYH9s; myosin heavy chain 9/10/11/14
  K07375 TUBB; tubulin beta
  K07605 KRT2; type II keratin, basic
  K04455 HSPB1; heat shock protein beta-1
  K04077 groEL, HSPD1, HSP60, CPN60, ths; chaperonin GroEL [EC:5.6.1.7]
  K09493 CCT1, TCP1; T-complex protein 1 subunit alpha
  K09494 CCT2; T-complex protein 1 subunit beta
  K09495 CCT3, TRIC5; T-complex protein 1 subunit gamma
  K09496 CCT4; T-complex protein 1 subunit delta
  K09497 CCT5; T-complex protein 1 subunit epsilon
  K09498 CCT6; T-complex protein 1 subunit zeta
  K09499 CCT7; T-complex protein 1 subunit eta
  K01648 ACLY; ATP citrate (pro-S)-lyase [EC:2.3.3.8]
  K00665 FASN; fatty acid synthase, animal type [EC:2.3.1.85]
  K04361 EGFR, ERBB1; epidermal growth factor receptor [EC:2.7.10.1]
  K00522 FTH1; ferritin heavy chain [EC:1.16.3.1]
  K05717 FN1; fibronectin 1
  K04659 THBS2S; thrombospondin 2/3/4/5
  K00036 G6PD, zwf; glucose-6-phosphate 1-dehydrogenase [EC:1.1.1.49 1.1.1.363]
  K06830 LGALS1; galectin-1
  K06568 MUC1, CD227; mucin-1
  K12751 MYL6; myosin light chain 6
  K12757 MYL12; myosin regulatory light chain 12
  K09580 PDIA1, P4HB; protein disulfide-isomerase A1 [EC:5.3.4.1]
  K08056 PDIA3, GRP58; protein disulfide-isomerase A3 [EC:5.3.4.1]
  K01834 PGAM, gpmA; 2,3-bisphosphoglycerate-dependent phosphoglycerate mutase [EC:5.4.2.11]
  K06729 PTGFRN, CD315; prostaglandin F2 receptor negative regulator
  K15377 SLC44A2_4_5; solute carrier family 44 (choline transporter-like protein), member 2/4/5
  K12184 VPS28; ESCRT-I complex subunit VPS28
  K08770 UBB_C; ubiquitin B/C
  K04632 GNAS; guanine nucleotide-binding protein G(s) subunit alpha
  K17266 MVP; major vault protein
  K03257 EIF4A; translation initiation factor 4A
  K17089 ANXA3; annexin A3
  K17093 ANXA4; annexin A4
  K17095 ANXA7_11; annexin A7/11
  K17096 ANXA8; annexin A8
  K01539 ATP1A; sodium/potassium-transporting ATPase subunit alpha [EC:7.2.2.13]
  K05236 COPA, RET1; coatomer subunit alpha
  K07830 RRAS2, TC21; Ras-related protein R-Ras2
  K04513 RHOA; Ras homolog gene family, member A
  K07863 RHOG; Ras homolog gene family, member G
  K07875 RAB1B; Ras-related protein Rab-1B
  K07887 RAB5A; Ras-related protein Rab-5A
  K07889 RAB5C; Ras-related protein Rab-5C
  K07893 RAB6; Ras-related protein Rab-6 [EC:3.6.5.2]
  K07897 RAB7A, YPT7; Ras-related protein Rab-7A [EC:3.6.5.2]
  K07903 RAB10; Ras-related protein Rab-10
  K04392 RAC1; Ras-related C3 botulinum toxin substrate 1
  K14753 RACK1; guanine nucleotide-binding protein subunit beta-2-like 1 protein
  K06644 SFN; stratifin
  K05402 TOLLIP; toll-interacting protein
  K01803 TPI, tpiA; triosephosphate isomerase (TIM) [EC:5.3.1.1]
Exosomal proteins of melanoma cells
  K06534 MCAM, CD146; melanoma cell adhesion molecule
  K17303 MLANA, MART1; melanoma antigen recognized by T-cells 1
  K17304 PMEL, SILV; melanocyte protein PMEL
  K06730 IGSF8, CD316; immunoglobulin superfamily, member 8
  K07604 KRT1; type I keratin, acidic
  K01648 ACLY; ATP citrate (pro-S)-lyase [EC:2.3.3.8]
  K01834 PGAM, gpmA; 2,3-bisphosphoglycerate-dependent phosphoglycerate mutase [EC:5.4.2.11]
  K01803 TPI, tpiA; triosephosphate isomerase (TIM) [EC:5.3.1.1]
  K00506 TYRP1; tyrosinase-related protein 1 [EC:1.14.18.-]
  K07888 RAB5B; Ras-related protein Rab-5B
  K04635 GNA11; guanine nucleotide-binding protein subunit alpha-11
  K04536 GNB1; guanine nucleotide-binding protein G(I)/G(S)/G(T) subunit beta-1
  K15300 STXBP2, MUNC18-2; syntaxin-binding protein 2
Exosomal proteins of other cancer cells
  K06483 ITGA4, CD49d; integrin alpha 4
  K13704 ABHD12; abhydrolase domain-containing protein 12 [EC:3.1.1.23]
  K08757 APOA1; apolipoprotein A-I
  K08758 APOA2; apolipoprotein A-II
  K14462 APOB; apolipoprotein B
  K03098 APOD; apolipoprotein D and lipocalin family protein
  K17305 APOH, B2G1; beta-2-glycoprotein 1
  K17306 ARMC1; armadillo repeat-containing protein 1
  K03990 C3; complement component 3
  K03989 C4; complement component 4
  K06237 COL4A; collagen type IV alpha
  K04512 DAAM; dishevelled associated activator of morphogenesis
  K17307 FBLN1_2; fibulin 1/2
  K16142 HP; haptoglobin
  K10138 IGFBP3; insulin-like growth factor-binding protein 3
  K03898 KNG, BK; kininogen
  K05399 LBP; lipopolysaccharide-binding protein
  K17308 ORM, AGP; alpha-1-acid glycoprotein
  K17309 PLVAP; plasmalemma vesicle-associated protein
  K01045 PON; arylesterase / paraoxonase [EC:3.1.1.2 3.1.8.1]
  K17310 SAA; serum amyloid A protein
  K03911 SERPINC1, AT3; antithrombin III
  K03912 SERPIND1, HCF2; heparin cofactor II
  K06271 TLN; talin
  K07606 VIM; vimentin

Exosomal RNA:
Exosomal RNA of haemopoietic cells
  K17002 MIR17; microRNA 17
  K17112 MIR27; microRNA 27
  K17039 MIR32; microRNA 32
  K17114 MIR96; microRNA 96
  K16989 MIR103; microRNA 103
  K17396 MIR107; microRNA 107
  K16970 MIR133; microRNA 133
  K17115 MIR151; microRNA 151
  K17116 MIR183; microRNA 183
  K17117 MIR197; microRNA 197
  K17118 MIR199; microRNA 199
  K17011 MIR222; microRNA 222
  K17120 MIR320; microRNA 320
  K17121 MIR328; microRNA 328
  K17033 MIR335; microRNA 335
  K17122 MIR486; microRNA 486
  K17123 MIR574; microRNA 574
Exosomal RNA of muscle cells
  K16972 MIR1; microRNA 1
  K16970 MIR133; microRNA 133
Exosomal RNA of hepatic cells
  K17020 MIR122; microRNA 122
Exosomal RNA of pancreatic cells
  K17124 MIR216; microRNA 216
  K17125 MIR217; microRNA 217
Exosomal RNA of neural cells
  K17126 MIR124; microRNA 124
Exosomal RNA of breast milk
  K16980 MIRLET7; microRNA let-7
  K16988 MIR16; microRNA 16
  K17002 MIR17; microRNA 17
  K17006 MIR20; microRNA 20
  K16863 MIR21; microRNA 21
  K17127 MIR22; microRNA 22
  K17128 MIR24; microRNA 24
  K16995 MIR29; microRNA 29
  K17110 MIR30; microRNA 30
  K17008 MIR92; microRNA 92
  K17037 MIR93; microRNA 93
  K17129 MIR101; microRNA 101
  K17034 MIR106; microRNA 106
  K16993 MIR125; microRNA 125
  K17130 MIR128; microRNA 128
  K17012 MIR146; microRNA 146
  K17009 MIR155; microRNA 155
  K17025 MIR181; microRNA 181
  K17131 MIR192; microRNA 192
  K17011 MIR222; microRNA 222
  K17001 MIR223; microRNA 223
  K17132 MIR342; microRNA 342
  K16992 MIR424; microRNA 424
Exosomal RNA of saliva
  K16980 MIRLET7; microRNA let-7
  K17002 MIR17; microRNA 17
  K17112 MIR27; microRNA 27
  K16995 MIR29; microRNA 29
  K17130 MIR128; microRNA 128
  K17024 MIR150; microRNA 150
  K17133 MIR212; microRNA 212
  K17033 MIR335; microRNA 335
  K17134 MIR379; microRNA 379
  K17135 MIR433; microRNA 433
  K17136 MIR454; microRNA 454
  K17137 MIR483; microRNA 483
  K17138 MIR584; microRNA 584
  K17139 MIR621; microRNA 621
  K17140 MIR652; microRNA 652
  K17141 MIR760; microRNA 760
  K17142 MIR888; microRNA 888
  K17143 MIR1908; microRNA 1908
Exosomal RNA of breast cancer cells
  K17029 MIR195; microRNA 195
  K17002 MIR17; microRNA 17
Exosomal RNA of ovarian cancer cells
  K16980 MIRLET7; microRNA let-7
  K17003 MIR18; microRNA 18
  K16863 MIR21; microRNA 21
  K16989 MIR103; microRNA 103
  K17396 MIR107; microRNA 107
  K17144 MIR135; microRNA 135
  K17145 MIR140; microRNA 140
  K17018 MIR141; microRNA 141
  K17146 MIR147; microRNA 147
  K17147 MIR149; microRNA 149
  K17024 MIR150; microRNA 150
  K17148 MIR193; microRNA 193
  K17117 MIR197; microRNA 197
  K17015 MIR200; microRNA 200
  K17149 MIR202; microRNA 202
  K16975 MIR203; microRNA 203
  K17150 MIR205; microRNA 205
  K16973 MIR206; microRNA 206
  K17151 MIR214; microRNA 214
  K17152 MIR324; microRNA 324
  K17153 MIR370; microRNA 370
  K17000 MIR373; microRNA 373
  K17137 MIR483; microRNA 483
  K17154 MIR485; microRNA 485
  K17155 MIR527; microRNA 527
  K17156 MIR557; microRNA 557
  K17123 MIR574; microRNA 574
  K17157 MIR593; microRNA 593
  K17158 MIR595; microRNA 595
  K17159 MIR603; microRNA 603
  K17160 MIR608; microRNA 608
  K17161 MIR612; microRNA 612
  K17162 MIR634; microRNA 634
  K17163 MIR642; microRNA 642
  K17164 MIR649; microRNA 649
Exosomal RNA of colorectal cancer cells
  K17002 MIR17; microRNA 17
  K17008 MIR92; microRNA 92
Exosomal RNA of hepatic cancer cells
  K16988 MIR16; microRNA 16
  K17127 MIR22; microRNA 22
  K17165 MIR23; microRNA 23
  K16984 MIR26; microRNA 26
  K16995 MIR29; microRNA 29
  K17110 MIR30; microRNA 30
  K16970 MIR133; microRNA 133
  K17022 MIR142; microRNA 142
  K16974 MIR145; microRNA 145
  K17118 MIR199; microRNA 199
  K17166 MIR204; microRNA 204
  K17167 MIR215; microRNA 215
  K17168 MIR219; microRNA 219
  K17132 MIR342; microRNA 342
  K17169 MIR367; microRNA 367
  K17000 MIR373; microRNA 373
  K17170 MIR376; microRNA 376
  K17171 MIR378; microRNA 378
  K17172 MIR451; microRNA 451
  K17137 MIR483; microRNA 483
  K17173 MIR517; microRNA 517
  K17174 MIR518; microRNA 518
  K17175 MIR520; microRNA 520
  K17138 MIR584; microRNA 584
  K17176 MIR646; microRNA 646
Exosomal RNA of renal carcinoma cells
  K16980 MIRLET7; microRNA let-7
  K17018 MIR141; microRNA 141
  K17012 MIR146; microRNA 146
  K17116 MIR183; microRNA 183
  K17177 MIR184; microRNA 184
  K17015 MIR200; microRNA 200
  K17178 MIR210; microRNA 210
  K17033 MIR335; microRNA 335
  K17377 MIR449; microRNA 449
  K17176 MIR646; microRNA 646
  K17180 MIR650; microRNA 650
  K17005 MIR19; microRNA 19
  K17008 MIR92; microRNA 92
  K17181 MIR301; microRNA 301
  K17115 MIR151; microRNA 151
  K17021 MIR130; microRNA 130
  K17182 MIR186; microRNA 186
  K17145 MIR140; microRNA 140
  K17122 MIR486; microRNA 486
  K16984 MIR26; microRNA 26
  K16995 MIR29; microRNA 29
Exosomal RNA of pancreatic cancer cells
  K17178 MIR210; microRNA 210
Exosomal RNA of melanoma cells
  K17183 MIR31; microRNA 31
  K17184 MIR185; microRNA 185
  K16982 MIR34; microRNA 34
Exosomal RNA of lung cancer cells
  K16986 MIR15; microRNA 15
  K16988 MIR16; microRNA 16
  K17002 MIR17; microRNA 17
  K16863 MIR21; microRNA 21
  K17127 MIR22; microRNA 22
  K17165 MIR23; microRNA 23
  K16995 MIR29; microRNA 29
  K17110 MIR30; microRNA 30
  K17034 MIR106; microRNA 106
  K17012 MIR146; microRNA 146
  K17009 MIR155; microRNA 155
  K17025 MIR181; microRNA 181
  K17185 MIR191; microRNA 191
  K17131 MIR192; microRNA 192
  K16975 MIR203; microRNA 203
  K17150 MIR205; microRNA 205
  K17178 MIR210; microRNA 210
  K17133 MIR212; microRNA 212
  K17151 MIR214; microRNA 214
  K17168 MIR219; microRNA 219
  K17186 MIR302; microRNA 302
  K17187 MIR452; microRNA 452
  K17137 MIR483; microRNA 483
  K17188 MIR488; microRNA 488
  K17189 MIR579; microRNA 579
  K17190 MIR515; microRNA 515
  K17176 MIR646; microRNA 646
Exosomal RNA of other cancer cells
  K16980 MIRLET7; microRNA let-7
  K16986 MIR15; microRNA 15
  K16988 MIR16; microRNA 16
  K17006 MIR20; microRNA 20
  K16863 MIR21; microRNA 21
  K16984 MIR26; microRNA 26
  K17112 MIR27; microRNA 27
  K17008 MIR92; microRNA 92
  K17037 MIR93; microRNA 93
  K17018 MIR141; microRNA 141
  K17177 MIR184; microRNA 184
  K17191 MIR500; microRNA 500
  K17173 MIR517; microRNA 517
